A compound

## Properties
  Formula: C8H10N2O4S
  Exact mass: 230.0361
  Mol weight: 230.24

## Classification
  Pesticides > Pesticides > Herbicides > Amide herbicides

Name of this compound: Asulam
KEGG compound C18350

## Cross-references
  CAS: 3337-71-1
  PubChem: 124489024
  ChEBI: 81696
